Candidate Homo sapiens genes, from OCR of the figure and alias matching: BID, BAX, PTEN, BAD

Caption: Regulatory role of circRNAs in the pathway for apoptosis of HCC. Apoptosis can be initiated by one of two pathways: extrinsic or intrinsic. Eventually, both pathways converge at the activation of executioner caspases that execute apoptosis. If PI3K is activated by cytokines or growth factors, it phosphorylates PIP2 to generate PIP3 and subsequently activates the PI3K/Akt signaling pathway. AKT signaling has a strong anti-apoptotic role through the phosphorylation and inhibition of key pro-apoptotic proteins (e.g., Bad). PTEN can dephosphorylate PIP3 to PIP2 and negatively regulates the PI3k/Akt pathway. These components involved in apoptosis can be regulated by circRNAs in HCC. circRNAs with anti-apoptotic effects are denoted as red circles whereas pro-apoptotic circRNAs are denoted as green circles.
Paper: Circular RNAs in Hepatocellular Carcinoma: Emerging Functions to Clinical Significances. Yucheng Zhang, et al. Front Oncol. 2021;11:667428. PMC8160296, F5
Pathway figure: Circular RNAs in Hepatocellular Carcinoma: Emerging Functions to Clinical Significances
